RHEA:17197: 4-hydroxyphenylpyruvate oxidase

Enzyme classification: EC 1.2.3.13, 4-hydroxyphenylpyruvate oxidase
Equation: 2 3-(4-hydroxyphenyl)pyruvate + O2 = 2 4-hydroxyphenylacetate + 2 CO2
Left side:
- 2 x 3-(4-hydroxyphenyl)pyruvate: CHEBI:36242; formula C9H7O4, charge -1; SMILES O=C([O-])C(=O)Cc1ccc(O)cc1
- O2 [dioxygen]: CHEBI:15379; formula O2, charge 0; SMILES O=O
Right side:
- 2 x 4-hydroxyphenylacetate: CHEBI:48999; formula C8H7O3, charge -1; SMILES O=C([O-])Cc1ccc(O)cc1
- 2 x CO2 [carbon dioxide]: CHEBI:16526; formula CO2, charge 0; SMILES O=C=O
Reaction SMILES (left to right): O=C([O-])C(=O)CC1=CC=C(O)C=C1.O=C([O-])C(=O)CC1=CC=C(O)C=C1.O=O>>O=C([O-])CC1=CC=C(O)C=C1.O=C([O-])CC1=CC=C(O)C=C1.O=C=O.O=C=O
Status: approved, chemically balanced.
Gene Ontology function: GO:0018490 4-hydroxyphenylpyruvate oxidase activity
Cross-references: MetaCyc 1.2.3.13-RXN; KEGG R00042

Literature: PMID:20216
